Source: MetaCyc pathway diagram

Processes:
1. H2O + IMP + NAD+ <=> XMP + NADH + H+
   catalysed by: IMPDH; IMPD 2; IMP dehydrogenase; IMPD 1 (inhibited by mizoribine 5'-monophosphate); inosine-5'-monophosphate dehydrogenase; GuaB (needs or is activated by ammonium, Rb+, Cs+, K+) (inhibited by GMP, 3-deaza-GMP, ribavirin-5'-monophosphate)
2. H2O + gln + ATP + XMP => GMP + glu + 2 H+ + diphosphate + AMP
   catalysed by: GuaA (needs or is activated by Mg2+) (inhibited by acivicin, diphosphate, psicofuranine, p-chloromercuribenzoate, 6-diazo-5-oxonorleucine, N2-hydroxyguanosine 5'-monophosphate, 3-bromopyruvate, tris, 5,5'-dithio-bis-2-nitrobenzoate); GMP synthase
3. GMP + ATP <=> GDP + ADP
   catalysed by: AT2G41880; Gmk (needs or is activated by Mg2+, ammonium, K+) (inhibited by GTP, guanosine, GDP, AMP, dXMP, IMP, dGTP); guanylate kinase
4. a reduced NrdH glutaredoxin-like protein + GDP => H2O + an oxidized NrdH glutaredoxin-like protein + dGDP
   catalysed by: ribonucleoside-diphosphate reductase 2 (NrdF, NrdE) (needs or is activated by ATP) (inhibited by dATP)
5. GDP + a reduced thioredoxin => H2O + an oxidized thioredoxin + dGDP
   catalysed by: ribonucleoside-diphosphate reductase (ribonucleoside-diphosphate reductase, small subunit R2, ribonucleoside-diphosphate reductase, large subunit R1, ribonucleoside-diphosphate reductase, small subunit R4); ribonucleoside-diphosphate reductase (AT3G23580, AT2G21790); RDPR-I (NrdB, NrdA)
6. ATP + dGDP => ADP + dGTP
   catalysed by: nucleoside diphosphate kinase (NDK A, NDK B); Adk; AT4G09320; nucleoside diphosphate kinase; Ndk
7. formate + GTP + H+ => H2O + dGTP + CO2
   catalysed by: NrdD (needs or is activated by dTTP) (inhibited by dATP)
8. ATP + GDP => GTP + ADP
   catalysed by: nucleoside diphosphate kinase; AT4G09320; Adk; Ndk; nucleoside diphosphate kinase (NDK A, NDK B)

The pathway described above is: superpathway of guanosine nucleotides de novo biosynthesis II

Identifier: PWY-6125
